Possible Homo sapiens genes, matched automatically to the figure's text: SMO, SOST, BAMBI, INVS, CUL1, GRP, BCL2, APC, HHIP, ECT, SKP1, EVC, GRK2, SUFU, CUL3, SPOP, SMAD3

Caption: The heat map of the Wnt signaling pathway and the Hedgehog signaling pathway. (A) The heat map of the Wnt signaling pathway. (B) The heat map of the Hedgehog signaling pathway. The differential expression of genes are marked in red. Heat maps of the genes are shown next to them.
Paper: Gene Regulation during Carapacial Ridge Development of Mauremys reevesii: The Development of Carapacial Ridge, Ribs and Scutes. Jiayu Yang, et al. Genes (Basel). 2022 Sep;13(9):1676. PMC9498798, F5
Pathway figure: Gene Regulation during Carapacial Ridge Development of Mauremys reevesii: The Development of Carapacial Ridge, Ribs and Scutes
